EMC6
Organism: Homo sapiens
Identifier: Q9BV81
Protein name: ER membrane protein complex subunit 6

Regulation collected from pathway and interaction resources:
Binding partners, no direction known: MMGT1 [HINT, HuRI, IntAct; PMID 22119785, 32439656, 32459176, 33236988, 33961781, 37196677, 37199759, 38517390, 32296183]

Intercellular roles and location: intracellular, transmembrane